The Haemolytic Lectin, CEL-III (CEL-III) Family (TC 1.C.96)
===========================================================

Transporter Classification Database family. Class 1: Channels/Pores; subclass 1.C: Pore-Forming Toxins (Proteins and Peptides).

CEL-III is an oligomeric haemolytic lectin, which has two beta-trefoil domains (domains 1 and 2) and a beta-sheet-rich domain (domain 3). In domain 3 (residues 284-432), there is a hydrophobic region containing two alpha-helices (H8 and H9, residues 317-357) and a loop between them, in which alternate hydrophobic residues, especially Val residues, are present. To elucidate the role of the alpha-helix region in the haemolytic process, peptides corresponding to different parts of this region were synthesized and characterized (Hisamatsu et al., 2008). The peptides containing the sequence that corresponded to the loop and second alpha-helix (H9) showed the strongest antibacterial activity for Staphylococcus aureus and Bacillus subtilis through a marked permeabilization of the bacterial cell membrane. Replacement of Lys405 in domain 3 of CEL-III by smaller residues led to a marked increase in hemolytic activity, suggesting that moderately destabilizing domain 3 facilitates formation of transmembrane pores through conformational changes (Nagao et al. 2016).

CEL-III is a Ca2+-dependent, galactose-specific lectin from the sea cucumber, Cucumaria echinata, which exhibits hemolytic and hemagglutinating activities. Six molecules of CEL-III oligomerize to form an ion-permeable pore in the cell membrane (Uchida et al. 2004). The crystal structure of CELIII at 1.7 A resolution revealed three distinct domains: two N-terminal two carbohydrate-binding domains (1 and 2), which adopt beta-trefoil folds such as the B-chain of ricin and are members of the (QXW)(3) motif family; and domain 3, which has a fold composed of two alpha-helices and one beta-sandwich. CEL-III binds five Ca2+ ions at five of the six subdomains in both domains 1 and 2. These domains may rearrange upon carbohydrate binding in the erythrocyte membrane and be responsible for oligomerization and hemolysis (Uchida et al. 2004).

The generalized transport reaction catalyzed by CEL-III is:

Molecules (in) → Molecules (out)